Schematic depicting a hypothetical HMEJ pathway
Gene editing and CRISPR-dependent homology-mediated end joining. Brian L. Ruis, et al. Exp Mol Med. 2025 Jul;57(7). PMC12322213, F4

A donor DNA within a plasmid (dashed lines) contains short (~40 bp) homology arms on the left (blue box, L) and the right (green box, R) of the new genetic information to be incorporated into the chromosome (yellow box, D). Bottom: the chromosomal target region is shown. The sites of CRISPR cleavage are denoted with red arrowheads. Step 1: two CRISPR cuts liberate a linear dsDNA donor, which has short nonhomology at either end (red lines). A third CRISPR-mediated DSB is also introduced on the chromosome at the site where the genetic modification is desired. Step 2: the ends (four in total) of the donor DNA and the chromosome are resected, exposing the regions of homology in ssDNA form. Step 3: in a RAD52-dependent process, the ends are annealed together. Step 4: the flaps are trimmed away. Step 5: the residual gaps are filled in, and the nicks are ligated. This results in the incorporation of the new genetic information (D) onto the chromosome at the desired location in a nonmutagenic, seamless fashion. Note that the similarities between SSA (Fig. 3) and this putative HMEJ mechanism are compelling
